Organism: Homo sapiens

Complexes listed under this subunit:
1. [this subunit] x2 [PDB; PDB:3flv]

Subunit: ACBD5